Organism: Homo sapiens
Type: enzyme
EC: 3.5.1.99
Location: Membrane; Single-pass membrane protein (Potential)
General function: Involved in carbon-nitrogen ligase activity, with glutamine as amido-N-donor
Specific function: Degrades bioactive fatty acid amides like oleamide, the endogenous cannabinoid, anandamide and myristic amide to their corresponding acids, thereby serving to terminate the signaling functions of these molecules. Hydrolyzes monounsaturated substrate anandamide preferentially as compared to polyunsaturated substrates.
Domains: Amidase (PF01425)

## Associated metabolites
Anandamide; Water; Arachidonic acid; Ethanolamine; Oleamide; Oleic acid; Ammonia

## Gene Ontology
Cellular component: integral to membrane
Function: ligase activity; ligase activity, forming carbon-nitrogen bonds; catalytic activity; carbon-nitrogen ligase activity, with glutamine as amido-n-donor
Molecular function: carbon-nitrogen ligase activity, with glutamine as amido-N-donor; hydrolase activity

## References
PMID 14702039, PMID 15489334, PMID 15772651, PMID 17015445

Protein: Fatty-acid amide hydrolase 2 (gene FAAH2, UniProt Q6GMR7, HMDBP09234, locus Xp11.21); also called Amidase domain-containing protein, Anandamide amidohydrolase 2, Oleamide hydrolase 2